Cu9S5 nanoparticle-based CpG delivery system for synergistic photothermal-, photodynamic- and immunotherapy
A Cu9S5 nanoparticle-based CpG delivery system for synergistic photothermal-, photodynamic- and immunotherapy. Lulu Zhou, et al. Commun Biol. 2020;3:343. PMC7334227, F7

Briefly, CSPM@CpG got through the vessel and arrived at tumor microenvironment. Then CpG are specifically identified by Toll-like receptor 9 (TLR9) in plasmacytoid dendritic cells and thus stimulate an immune response to produce helper T cell 1 (Th1) and a pro-inflammatory cytokine TNF-α and IL-12. IL-12 could promote maturity of CTLs and infiltration in tumor site. At the same time, activated CTLs could secrete IFN-γ to kill tumor cells. However, tumor cells could induce CTLs exhaustion through PD-L1 signaling pathway for immune evasion, which could be effectively blockaded by aPD-L1 in turn. So PD-L1 antibody could bind with PD-L1 and remove immunosuppression to enhance immunotherapy. At the same time, the nanocomposite with efficient anti-tumor efficiency could effectively release lots of heat and ROS under 650 nm laser and 808 nm laser irradiation, causing apoptosis and necrosis of tumor cells.

Text mining of the figure suggests these Homo sapiens genes: PDCD1, CD274, TNF, IL12A, IL12B
